# Siremadlin
KEGG drug group DG03238

Members
- D12417  Siremadlin (USAN/INN)
- D12418  Siremadlin succinate (USAN)
